EC 3.2.1.8: endo-1,4-beta-xylanase (BRENDA) (part 5 of 24)
Reaction: (Xylbeta(1-4))n + H2O = (Xylbeta(1-4))n-m + (Xylbeta(1-4))m

Cardoso, O.A.V.; Ferreira Filho, E.X. Purification and characterization of a novel cellulase-free xylanase from Acrophialophora nainiana (2003), FEMS Microbiol. Lett., 223, 309-314.
Organisms: Acrophialophora nainiana, Acrophialophora nainiana XynIII
Protein: XynIII [Acrophialophora nainiana, Acrophialophora nainiana XynIII]
Substrates and products: xylan + H2O -> ? (preferred substrate, soluble and insoluble substrate from oat spelt or birchwood) [Acrophialophora nainiana, Acrophialophora nainiana XynIII]
Activators (+): 2-mercaptoethanol [Acrophialophora nainiana]; DTNB [Acrophialophora nainiana]; DTT [Acrophialophora nainiana]; L-cysteine [Acrophialophora nainiana]; L-tryptophan [Acrophialophora nainiana]
Inhibitors (-): N-bromosuccimide [Acrophialophora nainiana]
kcat: 0.013 s-1 for xylan (insoluble oat spelt xylan, pH 6.5, 55°C) [Acrophialophora nainiana]; 0.058 s-1 for xylan (soluble birchwood xylan, pH 6.5, 55°C) [Acrophialophora nainiana]; 0.085 s-1 for xylan (insoluble birchwood xylan, pH 6.5, 55°C) [Acrophialophora nainiana]; 0.099 s-1 for xylan (soluble oat spelt xylan, pH 6.5, 55°C) [Acrophialophora nainiana]
Specific activity: 31.25 µmol/min/mg (purified enzyme) [Acrophialophora nainiana]
Localisation: extracellular (secretion) [Acrophialophora nainiana]
Post-translational modification: glycoprotein [Acrophialophora nainiana]
Subunits: dimer (2 * 27500, SDS-PAGE) [Acrophialophora nainiana]
Molecular weight: 27500 Da (2 * 27500, SDS-PAGE) [Acrophialophora nainiana]; 54000 Da (gel filtration) [Acrophialophora nainiana]
pH optimum: 6.5 [Acrophialophora nainiana]
pH range: 4-8.5 (50% of maximal activity at pH 4.0 and pH 8.5) [Acrophialophora nainiana]
Temperature optimum: 55-60 °C [Acrophialophora nainiana]
Temperature range: 50-65 °C (rapid decline of activity at 65°C) [Acrophialophora nainiana]
Thermal stability: 50 °C (half-life 120 h) [Acrophialophora nainiana]; 60 °C (half-life 2 h) [Acrophialophora nainiana]
Purification: from culture supernatant, 22.12fold to homogeneity by ultrafiltration and a combination of ion exchange and gel filtration chromatography [Acrophialophora nainiana]
Names used: beta-xylanase [Acrophialophora nainiana]; xylanase [Acrophialophora nainiana]; XynIII [Acrophialophora nainiana]

Chen, N.J.; Paull, R.E. Endoxylanase expressed during papaya fruit ripening: purification, cloning and characterization (2003), Funct. Plant Biol., 30, 433-441.
Organisms: Carica papaya
Protein: Q8GTJ2 (enzyme CpaEXY1)
Natural substrates and products: enzyme is responsible for softening of fruits during ripening, it is involved in cell wall degradation
Substrates and products: 4-O-methyl-beta-D-glucuronoxylan + H2O -> ? (soluble xylan, commercial substrate); xylan + H2O -> ? (part of hemicelluloses in cell walls)
Inhibitors (-): Ca2+; Co2+; Mg2+; Mn2+; no inhibition by EDTA and DTT; SDS (strong inhibition); Zn2+
Localisation: cell wall
Source tissue: fruit (ripe); mesocarp (of ripe fruit); developmentally expressed during fruit ripening
Post-translational modification: glycoprotein (enzyme contains a predicted carbohydrate binding site); proteolytic modification (the enzyme is post-translationally modified in the cell wall serving for regulation of the enzyme activity and cell wall-microdomain-specific hydrolysis)
Subunits: x * 32500, purified mature enzyme, SDS-PAGE, x * 64960, unprocessed enzyme, amino acid sequence calculation
Molecular weight: 32500 Da (x * 32500, purified mature enzyme, SDS-PAGE, x * 64960, unprocessed enzyme, amino acid sequence calculation); 64960 Da (x * 32500, purified mature enzyme, SDS-PAGE, x * 64960, unprocessed enzyme, amino acid sequence calculation)
pH optimum: 5-7
Temperature optimum: 45 °C (about)
Temperature range: rapid decline in activity above 45°C
Cloning: library construction, cDNA isolation, DNA and amino acid sequence determination
Purification: 44871fold from ripe fruit mesocarp, to homogeneity
Names used: endoxylanase; EXY1

Nihira, T.; Kansarn, S.; Kono, T.; Okada, G. Purification and properties of three endo-xylanases from Acremonium cellulolyticus (2001), J. Appl. Glycosci., 48, 45-54.
Organisms: Talaromyces pinophilus
Protein: 3 isozymes I, II, and III
Substrates and products: substrate specificity; xylan + H2O -> ?; xylooligosaccharides + H2O -> ?
Inhibitors (-): Ag+ (all 3 isozymes); KMnO4 (almost complete inhibition of all 3 isozymes at 1 mM); PCMB (all 3 isozymes); SDS (all 3 isozymes); Zn2+ (all 3 isozymes)
Specific activity: 74.8 µmol/min/mg (purified isozyme III); 86.1 µmol/min/mg (purified isozyme II); 112.1 µmol/min/mg (purified isozyme I)
Subunits: x * 30000, isozyme I, SDS-PAGE, x * 25500, isozyme II, SDS-PAGE, x * 33500, isozyme III, SDS-PAGE
Molecular weight: 25500 Da (x * 30000, isozyme I, SDS-PAGE, x * 25500, isozyme II, SDS-PAGE, x * 33500, isozyme III, SDS-PAGE); 30000 Da (x * 30000, isozyme I, SDS-PAGE, x * 25500, isozyme II, SDS-PAGE, x * 33500, isozyme III, SDS-PAGE); 33500 Da (x * 30000, isozyme I, SDS-PAGE, x * 25500, isozyme II, SDS-PAGE, x * 33500, isozyme III, SDS-PAGE)
pH optimum: 3.5 (isozymes I and III); 3.8 (isozyme II)
Temperature optimum: 55 °C (all 3 isozymes)
pI: 4.9 (isozyme I); 4.9 (isozyme II); 6 (isozyme III)
pH stability: 2.5-9.5 (isozyme III, completely stable at 25°C, 2 h); 3-9.5 (isozyme II, completely stable at 25°C, 2 h); 3.5-9.5 (isozyme I, completely stable at 25°C, 2 h)
Thermal stability: 50 °C (isozyme III is stable below); 55 °C (isozymes I and II are stable below)
Purification: all 3 enzymes
Names used: xylanase

Hurlbert, J.C.; Preston, J.F., 3rd Functional characterization of a novel xylanase from a corn strain of Erwinia chrysanthemi (2001), J. Bacteriol., 183, 2093-2100.
Organisms: Dickeya chrysanthemi
Protein: gene xynA, strain D1, xylanase A
Reaction and mechanism: (Xylbeta(1-4))n + H2O = (Xylbeta(1-4))n-m + (Xylbeta(1-4))m (substrate recognition and sites of hydrolysis on the xylan substrates)
Natural substrates and products: xylan + H2O -> ? (enzyme might be responsible for rendering substrates for other depolymerizing enzymes instead of producing oligoxylosides for cellular metabolism)
Substrates and products: 4-deoxy-hexenuronosylxylan + H2O -> ?; 4-O-methyl-D-glucuronoxylan + H2O -> ?; substrate specificity; xylan + H2O -> oligoxylosides (xylan from sweetgum, beech-, and birchwood, specific for xylan substrates wirth a preference for a low ratio of xylose to 4-O-methyl-D-glucuronic acid, requires 4-O-methyl-D-glucuronic acid residues for substrate recognition and/or cleavage of a beta-1,4-xylosidic bond, no clevagae of the internal xylan backbone between xylose residues)
Specific activity: substrate specificity, pH-dependent activity with different substrates, overview
Source tissue: organism is isolated from corn
Subunits: secondary structure analysis, enzyme contains 10-15% alpha-helices at pH 6.0 and 35°C, portion of alpha-helix is pH-dependent
pH optimum: 6
pH range: 5-8
Temperature optimum: 35 °C
Temperature range: 25-60 °C
Thermal stability: 45 °C (instable above, loss of secondary structure and activity)
Cloning: gene xynA, expression in Escherichia coli BL21(DE3)
Purification: recombinant enzyme from Escherichia coli
Names used: beta-1,4-xylan hydrolase; xylanase

Collins, T.; Meuwis, M.A.; Stals, I.; Claeyssens, M.; Feller, G.; Gerday, C. A novel family 8 xylanase, functional and physicochemical characterization (2002), J. Biol. Chem., 277, 35133-35139.
Organisms: Pseudoalteromonas haloplanktis
Protein: xyl (Q8RJN8) (gene xyl; psychrophilic enzyme, antarctic bacterium)
Reaction and mechanism: (Xylbeta(1-4))n + H2O = (Xylbeta(1-4))n-m + (Xylbeta(1-4))m (the O-glycoside hydrolase catalyzes the random hydrolysis of internal beta-1,4-D-xylosidic linkages of xylan and xylooligosaccharides of maximal 4 residue chain length, inverse stereoselectivity)
Natural substrates and products: unrooted evolutionary tree, overview; xylan + H2O -> D-xylotriose + xylotetraose + ? (major constituent of plant hemicellulose forming the cell walls of hards woods, 15-30%, and softwoods, 7-10%)
Substrates and products: enzyme shows no cellulase, chitosanase, and lichenase activity; xylan + H2O -> D-xylotriose + xylotetraose + ? (from oat spelt and other sources, xylan substrate specificity overview, inverse stereoselectivity, enzyme possesses a large substrate binding cleft with at least 6 xylose-binding sites); xylooligosaccharide + H2O -> D-xylotriose + xylotetraose (long-chain substrates, high activity)
Inhibitors (-): Cu2+ (16% inhibition at 1 mM); Hg2+ (31% inhibition at 1 mM); Ni2+ (6% inhibition at 1 mM); Zn2+ (14% inhibition at 1 mM)
kcat: 1247 s-1 for xylan (pH 6.5, 25°C)
Localisation: extracellular
Subunits: x * 45982, mass spectrometry
Molecular weight: 45982 Da (x * 45982, mass spectrometry)
pH optimum: 5.3-8 (at 25°C)
Temperature optimum: psychrophilic enzyme with high activity at low temperatures and low thermal stability; 25 °C (cold-adapted enzyme)
Temperature range: 5-35 °C (60% of maximal activity at 5°C)
pI: 9.5
pH stability: 6-9
Thermal stability: psychrophilic enzyme with high activity at low temperatures and low thermal stability
Cloning: DNA and amino acid sequence determination and analysis, overexpression in Escherichia coli BL21(DE3)
Purification: recombinant enzyme from Escherichia coli, native enzyme 11fold by ultrafiltration and ion exchange chromatography
Names used: enzyme belongs to family 8 of glycosyl hydrolases; xylanase

Salles, B.C.; Cunha, R.B.; Fontes, W.; Sousa, M.V.; Filho, E.X.F. Purification and characterization of a new xylanase from Acrophialophora nainiana (2000), J. Biotechnol., 81, 199-204.
Organisms: Acrophialophora nainiana, Acrophialophora nainiana XynII
Protein: XynII [Acrophialophora nainiana, Acrophialophora nainiana XynII]
Substrates and products: xylan + H2O -> ? (specific for xylan, soluble and insoluble xylan from birchwood) [Acrophialophora nainiana, Acrophialophora nainiana XynII]
Subunits: x * 22630-22165, SDS-PAGE and mass spectrometry [Acrophialophora nainiana]
pH optimum: 7 [Acrophialophora nainiana]
Temperature optimum: 55 °C [Acrophialophora nainiana]
Thermal stability: 55 °C (purified enzyme is stable for 44 h) [Acrophialophora nainiana]; 60 °C (purified enzyme is stable for 1 h) [Acrophialophora nainiana]
Purification: to homogeneity by gel filtration and ion exchange chromatography [Acrophialophora nainiana]
Names used: enzyme belongs to family 11/G [Acrophialophora nainiana]; xylanase [Acrophialophora nainiana]

Turunen, O.; Etuaho, K.; Fenel, F.; Vehmaanpera, J.; Wu, X.; Rouvinen, J.; Leisola, M. A combination of weakly stabilizing mutations with a disulfide bridge in the alpha-helix region of Trichoderma reesei endo-1,4-beta-xylanase II increases the thermal stability through synergism (2001), J. Biotechnol., 88, 37-46.
Organisms: Trichoderma reesei
Variants: increase in thermal stability in the mutants leads to increased pH stability as well, but also to reduced activity at both acidic and alkaline pH levels; N11D (site-directed mutagenesis, increase of half-life to about 100 min at 65°C); N38E (site-directed mutagenesis, increase of half-life to about 100 min at 65°C); Q162H (site-directed mutagenesis, mutation at the C-terminus of the alpha-helix has a stabilizing effect at 55°C, not at 65°C); Q162Y (site-directed mutagenesis, mutation at the C-terminus of the alpha-helix has a stabilizing effect at 55°C, not at 65°C); S110C/N154C (site-directed mutagenesis, introduction of a disulfide bridge in the alpha-helix of the enzyme leads to increase of the half-life at 65°C from less than 1 min to 14 min); S110C/N154C/Q162H (site-directed mutagenesis, mutations lead to increased thermal and pH stability, overview); S110C/N154C/Q162H/N11D (site-directed mutagenesis, mutations lead to increased thermal and pH stability, overview); S110C/N154C/Q162H/N11D/N38D (site-directed mutagenesis, mutations lead to increased thermal and pH stability, overview); S110C/N154C/Q162Y (site-directed mutagenesis, mutations lead to increased thermal and pH stability, overview); S110C/N154C/Q162Y/N11D (site-directed mutagenesis, mutations lead to increased thermal and pH stability, overview)
Subunits: x * 21000-22000, native wild-type enzyme, SDS-PAGE, x * 25000, recombinant wild-type enzyme, SDS-PAGE
Molecular weight: 25000 Da (x * 21000-22000, native wild-type enzyme, SDS-PAGE, x * 25000, recombinant wild-type enzyme, SDS-PAGE)
pH optimum: 5-6
pH range: pH-dependence of activity of wild-type and mutant enzymes
Temperature optimum: 50 °C (assay at)
Temperature range: temperature-dependence of activity of wild-type and mutant enzymes
Thermal stability: 65 °C (half-lives: wild-type enzyme below 1 min, S110C/N154C 14 min, S110C/N154C/Q162H and S110C/N154C/Q162Y 63 min, S110C/N154C/Q162H/N11D 107 min, S110C/N154C/Q162Y/N11D 97 min, S110C/N154C/Q162H/N11D/N38D 112 min); 70 °C (10 min: inactivation of mutant S110C/N154C, 50-60% remaining activity of mutants S110C/N154C/Q162H/N11D, S110C/N154C/Q162Y/N11D, and S110C/N154C/Q162H/N11D/N38D)
Cloning: expression of wild-type and mutant enzymes in Escherichia coli XL1-Blue
Names used: endo-1,4-beta-xylanase II; enzyme belongs to family 11; XYNII

Kalogeris, E.; Christakopoulos, P.; Vrsanska, M.; Kekos, D.; Biely, P.; Macris, B.J. Catalytic properties of the endoxylanase I from Thermoascus aurantiacus (2001), J. Mol. Catal. B, 11, 491-501.
Organisms: Thermoascus aurantiacus
Reaction and mechanism: (Xylbeta(1-4))n + H2O = (Xylbeta(1-4))n-m + (Xylbeta(1-4))m (mode of attack on substrates)
Substrates and products: 4-methylumbelliferyl-xylobiose + H2O -> ? (hydrolysis at the glycosidic linkage); 4-methylumbelliferyl-xylotriose + H2O -> ? (hydrolysis at the glycosidic linkage); 4-nitrophenyl alpha-L-arabinofuranoside + H2O -> 4-nitrophenol + alpha-L-arabinofuranose; 4-nitrophenyl alpha-L-arabinopyranoside + H2O -> 4-nitrophenol + alpha-L-arabinopyranose; 4-nitrophenyl beta-D-cellobioside + H2O -> 4-nitrophenol + beta-D-cellobiose; 4-nitrophenyl beta-D-xylopyranoside + H2O -> 4-nitrophenol + beta-D-xylopyranose; arabinoxylan + H2O -> arabinose + xylose + xylobiose; glucuronoxylan + H2O -> MeGlcA-alpha(1-2)-Xyl-beta(1-4)-Xyl-beta(1-4)-Xyl + ? (product: shortest acidic fragment); enzyme tolerates the replacement of beta-xylopyranosyl units in several artificial substrates by beta-glucopyranosyl, alpha-L-arabinopyranosyl, and alpha-L-arabinofuranosyl units; O-acetyl-4-O-methyl-glucuronoxylan + H2O -> short-acetylated and non-acetylated fragments of 4-O-methyl-glucuronoxylan; rhodymenan + H2O -> Xyl-beta(1-3)-Xyl-beta(1-4)-Xyl + ? (product: isomeric xylotriose); xylohexaose + H2O -> ?; xylopentaose + H2O -> ?; xylotetraose + H2O -> ?; xylotriose + H2O -> ?
KM: 0.067 mM for 4-methylumbelliferyl-xylotriose (pH 5.0, 50°C); 0.167 mM for 4-methylumbelliferyl-xylobiose (pH 5.0, 50°C); 59.4 mM for 4-nitrophenyl alpha-L-arabinopyranoside (pH 5.0, 50°C); 65.6 mM for 4-nitrophenyl alpha-L-arabinofuranoside (pH 5.0, 50°C); 82 mM for 4-nitrophenyl beta-D-cellobioside (pH 5.0, 50°C); 297 mM for 4-nitrophenyl beta-D-xylopyranoside (pH 5.0, 50°C)
kcat: 85.5 s-1 for 4-nitrophenyl alpha-L-arabinofuranoside (pH 5.0, 50°C); 133.3 s-1 for 4-nitrophenyl alpha-L-arabinopyranoside (pH 5.0, 50°C); 769 s-1 for 4-nitrophenyl beta-D-xylopyranoside (pH 5.0, 50°C); 833 s-1 for 4-methylumbelliferyl-xylotriose (pH 5.0, 50°C); 3333 s-1 for 4-methylumbelliferyl-xylobiose (pH 5.0, 50°C); 5000 s-1 for 4-nitrophenyl beta-D-cellobioside (pH 5.0, 50°C)
Subunits: monomer (1 * 33000, SDS-PAGE)
Molecular weight: 31000 Da (gel filtration); 33000 Da (1 * 33000, SDS-PAGE)
pH optimum: 5 (assay at)
Temperature optimum: 50 °C (assay at)
Names used: endoxylanase I; enzyme belongs to family 10; XYL1

Jiang, Z.Q.; Deng, W.; Zhu, Y.P.; Li, L.T.; Sheng, Y.J.; Hayashi, K. The recombinant xylanase B of Thermotoga maritima is highly xylan specific and produces exclusively xylobiose from xylans, a unique character for industrial applications (2004), J. Mol. Catal. B, 27, 207-213.
Organisms: Thermotoga maritima, Thermotoga maritima MSB8 / DSM 3109 / ATCC 43589
Protein: xylanase XynB, gene xynB [Thermotoga maritima, Thermotoga maritima MSB8 / DSM 3109 / ATCC 43589]
Substrates and products: carboxymethylcellulose + H2O -> ? (low activity, 1.4% activity compared to xylan) [Thermotoga maritima, Thermotoga maritima MSB8 / DSM 3109 / ATCC 43589]; gellan gum + H2O -> ? (low activity, 7.3% activity compared to xylan) [Thermotoga maritima, Thermotoga maritima MSB8 / DSM 3109 / ATCC 43589]; laminarin + H2O -> ? (low activity, 3.4% activity compared to xylan) [Thermotoga maritima, Thermotoga maritima MSB8 / DSM 3109 / ATCC 43589]; lichenan + H2O -> ? (low activity, 19% activity compared to xylan) [Thermotoga maritima, Thermotoga maritima MSB8 / DSM 3109 / ATCC 43589]; substrate specificity, no activity with Avicel, filter paper, starch, amylopectin, pullulan, galactoglucomannan, or galactomannan [Thermotoga maritima, Thermotoga maritima MSB8 / DSM 3109 / ATCC 43589]; xylan + H2O -> xylobiose + xylose + ? (birchwood and soluble oat spelt xylan, endo-acting; product: main degradation products) [Thermotoga maritima]; xylooligosaccharides + H2O -> xylobiose + xylose (product: predominantly xylobiose) [Thermotoga maritima]
kcat: 89.7 s-1 for xylan (soluble from oat spelt, pH 6.1, 50°C) [Thermotoga maritima]; 106.5 s-1 for xylan (from birchwood, pH 6.1, 50°C) [Thermotoga maritima]
Specific activity: 12 µmol/min/mg (substrate carboxymethylcellulose, purified recombinant enzyme) [Thermotoga maritima]; 30 µmol/min/mg (substrate laminarin, purified recombinant enzyme) [Thermotoga maritima]; 64 µmol/min/mg (substrate gellan gum, purified recombinant enzyme) [Thermotoga maritima]; 164 µmol/min/mg (substrate lichenan, purified recombinant enzyme) [Thermotoga maritima]; 867 µmol/min/mg (substrate birchwood xylan, purified recombinant enzyme) [Thermotoga maritima]; 1022 µmol/min/mg (substrate oat spelt xylan, purified recombinant enzyme) [Thermotoga maritima]; 1099 µmol/min/mg (substrate beechwood xylan, purified recombinant enzyme) [Thermotoga maritima]
pH optimum: 6.1 (assay at) [Thermotoga maritima]
Temperature optimum: 50 °C (assay at) [Thermotoga maritima]
Cloning: gene xynB, expression as His-tagged enzyme in Escherichia coli BL21 [Thermotoga maritima]
Purification: recombinant His-tagged enzyme from Escherichia coli, 12.5fold to homogeneity by Ni2+-chelate affinity chromatography [Thermotoga maritima]
Names used: xylanase B [Thermotoga maritima]; XynB [Thermotoga maritima]

Sunna, A.; Gibbs, M.D.; Bergquist, P.L. A novel thermostable multidomain 1,4-beta-xylanase from Caldibacillus cellulovorans and effect of its xylan-binding domain on enzyme activity (2000), Microbiology, 146, 2947-2955.
Organisms: [Caldibacillus] cellulovorans
Protein: xynA (Q9L8L8) (gene xynA)
Reaction and mechanism: (Xylbeta(1-4))n + H2O = (Xylbeta(1-4))n-m + (Xylbeta(1-4))m (role of the thermostabilizing N-terminal domain XBD on enzyme activity, overview)
Substrates and products: substrate specificity and hydrolysis pattern; xylan + H2O -> xylooligosaccharides (from oat spelt or birchwood; product: recombinant N-terminal + catalytic domains produce mainl xylobiose, xylotriose and xylotetraose, while the single recombinant catalytic domain produces mainly xylotriose and xylotetraose, no further hydrolysis of the oligomeric products)
Subunits: domain composition, the enzyme contains an N-termminal domain D1 which is the xylan-binding domain XBD, it is homologous to noncatalytic thermostabilizing domains of other xylanases, D1 is followed by the catalytic D2 domain, and 2 cellulose-binding domains D3 and D4, the latter linked via a proline-threonine-rich sequence
pH optimum: 6 (recombinant catalytic domain at 70°C, and recombinant N-terminal + catalytic domains at 90°C)
pH range: 6-8 (40% activity at pH 8.0, no activity at pH 4.0 and pH 9.0)
Temperature optimum: 70 °C (recombinant catalytic domain); 90 °C (recombinant N-terminal + catalytic domains)
Temperature range: 40-100 °C (recombinant N-terminal + catalytic domains); 40-85 °C (recombinant catalytic domain)
Thermal stability: 60-70 °C (thermostability of the recombinant catalytic domain is decreased to 60°C in absence and increased to 70°C in presence of the recombinant N-terminal thermostabilizing domain D1); 85 °C (12% remaining activity of recombinant catalytic domain); 95 °C (60% remaining activity of recombinant N-terminal + catalytic domains); 100 °C (15% remaining activity of recombinant N-terminal + catalytic domains)
Cloning: gene xynA, DNA and amino acid sequence determination and analysis, expression of domains D1 + D2 or D2 alone in Escherichia coli
Purification: recombinant enzyme domains from Escherichia coli
Names used: 1,4-beta-xylanase

Saha, B.C. Production, purification and properties of xylanase from a newly isolated Fusarium proliferatum (2002), Process Biochem., 37, 1279-1284.
Organisms: Fusarium proliferatum, Fusarium proliferatum NRRL 26517
Substrates and products: xylan + H2O -> xylobiose + ? (diverse xylan substrates, best substrate is wheat arabinoxylan, overview; product: no formation of xylose) [Fusarium proliferatum, Fusarium proliferatum NRRL 26517]; xylan + H2O -> xylobiose + xylotetraose + ? (xylan substrate from oat spelt; product: no formation of xylose) [Fusarium proliferatum, Fusarium proliferatum NRRL 26517]; xylan + H2O -> xylobiose + xylotriose + ? (xylan substrate from birchwood; product: no formation of xylose) [Fusarium proliferatum, Fusarium proliferatum NRRL 26517]
Metals and ions: no metal requirement for activity and stability [Fusarium proliferatum]
Inhibitors (-): Cu2+ [Fusarium proliferatum]; DTT [Fusarium proliferatum]; Mn2+ [Fusarium proliferatum]
Specific activity: 591 µmol/min/mg (purified enzyme) [Fusarium proliferatum]
Localisation: extracellular [Fusarium proliferatum]
Subunits: monomer (1 * 22400, SDS-PAGE) [Fusarium proliferatum]
Molecular weight: 22400 Da (1 * 22400, SDS-PAGE) [Fusarium proliferatum]; 25000 Da (gel filtration) [Fusarium proliferatum]
pH optimum: 5-5.5 [Fusarium proliferatum]
Temperature optimum: 55 °C [Fusarium proliferatum]
Temperature range: 40-70 °C (89% of maximal activity at 60°C and 14% at 70°C) [Fusarium proliferatum]
pH stability: 5-7.5 (fully stable, 1 h at 40°C, and 30 min at 55°C) [Fusarium proliferatum]
Thermal stability: 55 °C (fully stable up to, 30 min, pH 5.0) [Fusarium proliferatum]; 60 °C (loss of 78% activity after 30 min at pH 5.0) [Fusarium proliferatum]
Purification: 975fold from the culture supernatant, to homogeneity by ammonium sulfate precipitation and several chromatographic steps [Fusarium proliferatum]
Names used: xylanase [Fusarium proliferatum]

Turunen, O.; Vuorio, M.; Fenel, F.; Leisola, M. Engineering of multiple arginines into the Ser/Thr surface of Trichoderma reesei endo-1,4-beta-xylanase II increases the thermotolerance and shifts the pH optimum towards alkaline pH (2002), Protein Eng., 15, 141-145.
Organisms: Trichoderma reesei
Protein: xyn1 (P36218) (xylanase II)
Substrates and products: xylan + H2O from birchwood; products: (not stated)
Variants: K58R site-directed mutagenesis, slight increase of thermostability at 55°C from half-life 5 min, wild-type, to 10-20 min, increased pH-stability compared to the wild-type enzyme; K58R/A160R site-directed mutagenesis, no alteration of thermal or pH-stability; K58R/A160R/N97R site-directed mutagenesis, no alteration of thermal or pH-stability; K58R/A160R/N97R/N67R site-directed mutagenesis, no alteration of thermal or pH-stability; K58R/A160R/N97R/N67R/T26R site-directed mutagenesis, no alteration of thermal or pH-stability; K58R/A160R/N97R/N67R/T26R/A132R site-directed mutagenesis, no alteration of thermal or pH-stability; construction of several mutant with increased number of arginines on the protein surface showing unaltered thermal stability but narrowed pH optimum, mutation of arginines to Ser/Thr causes a pH profile shift; S186R site-directed mutagenesis, reduced thermal stability at 50°C in absence of substrate compared to the wild-type enzyme; S186R/N67R site-directed mutagenesis, reduced thermal stability at 50°C in absence of substrate compared to the wild-type enzyme; S186R/N67R/T26R site-directed mutagenesis, reduced thermal stability at 50°C in absence of substrate, reduced stability at 60°C and unaltered at 65°C in presence of substrate, compared to the wild-type enzyme; S186R/N67R/T26R/Q34R site-directed mutagenesis, highly reduced thermal stability at 50°C in absence of substrate, unaltered stability at 60°C and slightly increased at 65°C in presence of substrate, compared to the wild-type enzyme; S186R/N67R/T26R/Q34R/N69R site-directed mutagenesis, reduced thermal stability at 50°C in absence of substrate, increased stability at 60°C and 65°C in presence of substrate, compared to the wild-type enzyme; S186R/N67R/T26R/Q34R/S40R site-directed mutagenesis, highly reduced thermal stability at 50°C in absence of substrate, highly increased stability at 60°C and increased 65°C in presence of substrate, compared to the wild-type enzyme
Temperature optimum: 50 assay at
Cloning: expression of wild-type and mutant enzymes in Escherichia coli
Names used: endo-1,4-beta-xylanase II; XYNII
pH Optimum: 5 assay at
pH Range: 3 7.5

Lama, L.; Calandrelli, V.; Gambacorta, A.; Nicolaus, B. Purification and characterization of thermostable xylanase and beta-xylosidase by the thermophilic bacterium Bacillus thermantarcticus (2004), Res. Microbiol., 155, 283-289.
Organisms: Parageobacillus thermantarcticus
Substrates and products: xylan + H2O -> ?
Inhibitors (-): Cu2+ (1 mM, 85% residual activity); FeSO4 (1 mM, 61% residual activity); N-bromosuccinimide (1 mM, 59% residual activity); sodium dodecylsulfate (1 mM, 95% residual activity)
Specific activity: 141 µmol/min/mg (pH 5.6, 80°C)
Localisation: extracellular
Subunits: * 45000, SDS-PAGE
Molecular weight: 45000 Da (* 45000, SDS-PAGE)
pH optimum: 5.6
Temperature optimum: 80 °C
pI: 4.8 (isoelectric focusing)
Thermal stability: 60 °C (stable for 24 h); 70 °C (half-life 24 h); 80 °C (hlaf-life 50 min)

Bar, M.; Golan, G.; Nechama, M.; Zolotnitsky, G.; Shoham, Y.; Shoham, G. A new crystal form of XT6 enables a significant improvement of its diffraction quality and resolution (2004), Acta Crystallogr. Sect. D, D60, 545-549.
Organisms: Geobacillus stearothermophilus
Variants: E159A/E265A (crystals are isomorphous to wild-type crystals)
Crystal structure: wild-type and E159A/E265A mutant
Names used: XT6

Manikandan, K.; Bhardwaj, A.; Ghosh, A.; Reddy, V.S.; Ramakumar, S. Crystallization and preliminary X-ray study of a family 10 alkali-thermostable xylanase from alkalophilic Bacillus sp. strain NG-27 (2005), Acta Crystallogr. Sect. F, 61, 747-749.
Organisms: Bacillus sp. (in: Bacteria), Bacillus sp. (in: Bacteria) NG-27
Localisation: extracellular [Bacillus sp. (in: Bacteria)]
pH optimum: 8.4 [Bacillus sp. (in: Bacteria)]
Temperature optimum: 70 °C [Bacillus sp. (in: Bacteria)]

Yoon, H.; Han, N.S.; Kim, C.H. Expression of Thermotoga maritima endo-beta-1,4-xylanase gene in E. coli and characterization of the recombinant enzyme (2004), Agric. Chem. Biotechnol., 47, 157-160.
Organisms: Thermotoga maritima
Protein: expression in Escherichia coli
Substrates and products: xylan + H2O -> ? (from birchwood or oatspelt)
Subunits: x * 119642, calculated
Molecular weight: 119642 Da (x * 119642, calculated)
pH optimum: 6
Temperature optimum: 90 °C
Thermal stability: 90 °C (stable below)
Purification: recombinant protein

Jorge, I.; de la Rosa, O.; Navas-Cortes, J.A.; Jimenez-Diaz, R.M.; Tena, M. Extracellular xylanases from two pathogenic races of Fusarium oxysporum f. sp. ciceris: enzyme production in culture and purification and characterization of a major isoform as an alkaline endo-beta-(1,4)-xylanase of low molecular weight (2005), Antonie van Leeuwenhoek, 88, 49-59.
Organisms: Fusarium oxysporum
Substrates and products: no substrate: carboxymethylcellulose; products: (not stated); xylan + H2O oatpselt xylan is preferred over birchwood xylan; products: xylobiose + ? no formation of free xylose
Post-translational modification: no N-glycosylation observed
Subunits: x * 21600, SDS-PAGE
Molecular weight: 21600 x * 21600, SDS-PAGE
Temperature optimum: 55
pI: to 9.0, isoelectric focusing 8.2
Purification: partial
Organism: f. sp. ciceris
Specific activity (µmol/min/mg): 37 pH 5.5, 55°C
Temperature Range [°C]: 45 55 more than 70% of maximum activity within this range
pH Optimum: 5.5
pH Range: 4.5 6.5 more than 70% of maximum activity within this range

Wu, S.C.; Halley, J.E.; Luttig, C.; Fernekes, L.M.; Gutierrez-Sanchez, G.; Darvill, A.G.; Albersheim, P. Identification of an endo-beta-1,4-D-xylanase from Magnaporthe grisea by gene knockout analysis, purification, and heterologous expression (2006), Appl. Environ. Microbiol., 72, 986-993.
Organisms: Pyricularia grisea
Protein: XYL6 (Q8NJ73)
Substrates and products: arabinoxylan + H2O -> ?
Post-translational modification: sequence does not contain any potential N-glycosylation sites
Variants: enzyme knockout mutant, strain is as virulent as wild-type in infecting the rice host
Subunits: x * 38800, calculated, x * 47000, SDS-PAGE, His-tagged protein
Molecular weight: 38800 Da (x * 38800, calculated, x * 47000, SDS-PAGE, His-tagged protein); 47000 Da (x * 38800, calculated, x * 47000, SDS-PAGE, His-tagged protein)
pI: 8.5 (calculated)
Purification: expressed in Pichia pastoris, His-tagged protein

Belien, T.; Van Campenhout, S.; Van Acker, M.; Volckaert, G. Cloning and characterization of two endoxylanases from the cereal phytopathogen Fusarium graminearum and their inhibition profile against endoxylanase inhibitors from wheat (2005), Biochem. Biophys. Res. Commun., 327, 407-414.
Organisms: Fusarium graminearum
Protein: xyl19 (Q7ZA57) (isoform XylB, expression in Escherichia coli; xyl19 (Q7ZA57): isoform XylA, expression in Escherichia coli)
Inhibitors (-): not inhibitory: XIP-I; not inhibitory: xylanase inhibitor protein XIP-I; TAXI-I
Subunits: x * 22690, calculated; x * 23980, calculated
Molecular weight: 22690 Da (x * 22690, calculated); 23980 Da (x * 23980, calculated)
pH optimum: 5 (about 35% of maximum activity); 7; 8 (about 45% of maximum activity at pH 6, about 60% of maximum activity at pH 9); 8 (about 55% of maximum activity)
pH range: 6 (about 45% of maximum activity); 9 (about 60% of maximum activity)
Temperature optimum: 35 °C
pI: 6.2 (calculated); 9.2 (calculated)

De Vos, D.; Collins, T.; Nerinckx, W.; Savvides, S.N.; Claeyssens, M.; Gerday, C.; Feller, G.; Van Beeumen, J. Oligosaccharide binding in family 8 glycosidases: crystal structures of active-site mutants of the beta-1,4-xylanase pXyl from Pseudoaltermonas haloplanktis TAH3a in complex with substrate and product (2006), Biochemistry, 45, 4797-4807.
Organisms: Pseudoalteromonas haloplanktis, Pseudoalteromonas haloplanktis TAH3a
Protein: xyl (Q8RJN8) [Pseudoalteromonas haloplanktis, Pseudoalteromonas haloplanktis TAH3a]
Reaction and mechanism: (Xylbeta(1-4))n + H2O = (Xylbeta(1-4))n-m + (Xylbeta(1-4))m (induced fit mechanism upon ligand binding) [Pseudoalteromonas haloplanktis]
Substrates and products: xylopentaose + H2O -> xylotriose + xylobiose [Pseudoalteromonas haloplanktis, Pseudoalteromonas haloplanktis TAH3a]
Variants: D144A (crystallization data) [Pseudoalteromonas haloplanktis]; E78Q (crystallization data) [Pseudoalteromonas haloplanktis]
Crystal structure: mutants D144A, E78Q, in complex with substrate xylopentaose and product xylotriose [Pseudoalteromonas haloplanktis]
Names used: pXyl [Pseudoalteromonas haloplanktis]

Brutus, A.; Villard, C.; Durand, A.; Tahir, T.; Furniss, C.; Puigserver, A.; Juge, N.; Giardina, T. The inhibition specificity of recombinant Penicillium funiculosum xylanase B towards wheat proteinaceous inhibitors (2004), Biochim. Biophys. Acta, 1701, 121-128.
Organisms: Talaromyces funiculosus
Protein: xynB (Q8J0K5) (recombinant enzyme, expressed in Pichia pastoris)
Substrates and products: xylan + H2O -> ? (low viscosity xylan)
Inhibitors (-): not inhibitory: endoxylanase inhibitor protein TAXI-II; TAXI-I (endoxylanase inhibitor protein I, strong, competitive); XIP-I (xylanase inhibitor protein I, strong, competitive)
Ki: 0.000003 mM for TAXI-I (pH 4.2, 45°C); 0.00009 mM for XIP-I (pH 4.2, 45°C)
kcat: 5405 s-1 for xylan (pH 4.2, 45°C)
Post-translational modification: sequence contains no putative N-glycosylation site
Subunits: x * 43000, SDS-PAGE, x * 25902, calculated, x * 29949-34912, ESI-MS
Molecular weight: 25902 Da (x * 43000, SDS-PAGE, x * 25902, calculated, x * 29949-34912, ESI-MS); 43000 Da (x * 43000, SDS-PAGE, x * 25902, calculated, x * 29949-34912, ESI-MS)
pH range: 2.5-4.5
Temperature optimum: 35-45 °C (at pH 4.0)
Thermal stability: 45 °C (stable for 60 min); 50 °C (5 min, 25% residual activity)
Names used: XynB